Reaction catalysed:
- 1D-myo-inositol 3-phosphate + UDP-N-acetyl-alpha-D-glucosamine = 1D-myo-inositol 2-acetamido-2-deoxy-alpha-D-glucopyranoside 3-phosphate + UDP + H(+)
Rhea reactions: 1D-myo-inositol 3-phosphate + UDP-N-acetyl-alpha-D-glucosamine = 1D-myo-inositol 2-acetamido-2-deoxy-alpha-D-glucopyranoside 3-phosphate + UDP + H(+) (RHEA:26188)

Swiss-Prot proteins (70 in 69 organisms):
- Acidothermus cellulolyticus (strain ATCC 43068 / DSM 8971 / 11B): mshA (A0LQY9)
- Actinosynnema mirum (strain ATCC 29888 / DSM 43827 / JCM 3225 / NBRC 14064 / NCIMB 13271 / NRRL B-12336 / IMRU 3971 / 101): mshA (C6WPK3)
- Arthrobacter sp. (strain FB24): mshA (A0JZ09)
- Catenulispora acidiphila (strain DSM 44928 / JCM 14897 / NBRC 102108 / NRRL B-24433 / ID139908): mshA1 (C7Q4Y6), mshA2 (C7QKE8)
- Cellulomonas flavigena (strain ATCC 482 / DSM 20109 / BCRC 11376 / JCM 18109 / NBRC 3775 / NCIMB 8073 / NRS 134): mshA (D5UJ42)
- Corynebacterium aurimucosum (strain ATCC 700975 / DSM 44827 / CIP 107346 / CN-1) (Corynebacterium nigricans): mshA (C3PK12)
- Corynebacterium diphtheriae (strain ATCC 700971 / NCTC 13129 / Biotype gravis): mshA (Q6NJL3)
- Corynebacterium efficiens (strain DSM 44549 / YS-314 / AJ 12310 / JCM 11189 / NBRC 100395): mshA (Q8FSH1)
- Corynebacterium glutamicum (strain ATCC 13032 / DSM 20300 / JCM 1318 / BCRC 11384 / CCUG 27702 / LMG 3730 / NBRC 12168 / NCIMB 10025 / NRRL B-2784 / 534): mshA (Q8NTA6)
- Corynebacterium glutamicum (strain R): mshA (A4QB40)
- Corynebacterium jeikeium (strain K411): mshA (Q4JSW2)
- Corynebacterium kroppenstedtii (strain DSM 44385 / JCM 11950 / CIP 105744 / CCUG 35717): mshA (C4LLD6)
- Corynebacterium urealyticum (strain ATCC 43042 / DSM 7109): mshA (B1VEI4)
- Frankia alni (strain DSM 45986 / CECT 9034 / ACN14a): mshA (Q0RS49)
- Frankia casuarinae (strain DSM 45818 / CECT 9043 / HFP020203 / CcI3): mshA (Q2JFV0)
- Geodermatophilus obscurus (strain ATCC 25078 / DSM 43160 / JCM 3152 / CCUG 61914 / KCC A-0152 / KCTC 9177 / NBRC 13315 / NRRL B-3577 / G-20): mshA (D2S4K7)
- Gordonia bronchialis (strain ATCC 25592 / DSM 43247 / BCRC 13721 / JCM 3198 / KCTC 3076 / NBRC 16047 / NCTC 10667) (Rhodococcus bronchialis): mshA (D0L476)
- Jonesia denitrificans (strain ATCC 14870 / DSM 20603 / BCRC 15368 / CIP 55.134 / JCM 11481 / NBRC 15587 / NCTC 10816 / Prevot 55134) (Listeria denitrificans): mshA (C7R101)
- Kineococcus radiotolerans (strain ATCC BAA-149 / DSM 14245 / SRS30216): mshA (A6W6D9)
- Kribbella flavida (strain DSM 17836 / JCM 10339 / NBRC 14399): mshA (D2Q1C4)
- Mycobacterium avium (strain 104): mshA (A0QLK5)
- Mycobacterium bovis (strain ATCC BAA-935 / AF2122/97): mshA (P64708)
- Mycobacterium bovis (strain BCG / Pasteur 1173P2): mshA (A1KFW0)
- Mycobacterium bovis (strain BCG / Tokyo 172 / ATCC 35737 / TMC 1019): mshA (C1AKG4)
- Mycobacterium leprae (strain Br4923): mshA (B8ZT88)
- Mycobacterium leprae (strain TN): mshA (P54138)
- Mycobacterium marinum (strain ATCC BAA-535 / M): mshA (B2HQV2)
- Mycobacterium sp. (strain JLS): mshA (A3PU84)
- Mycobacterium sp. (strain KMS): mshA (A1UAM8)
- Mycobacterium sp. (strain MCS): mshA (Q1BEA6)
- Mycobacterium tuberculosis (strain ATCC 25177 / H37Ra): mshA (A5TZL4)
- Mycobacterium tuberculosis (strain ATCC 25618 / H37Rv): mshA (P9WMY7)
- Mycobacterium tuberculosis (strain CDC 1551 / Oshkosh): mshA (P9WMY6)
- Mycobacterium tuberculosis (strain F11): mshA (A5WJJ8)
- Mycobacterium tuberculosis (strain KZN 1435 / MDR): mshA (C6DT68)
- Mycobacterium ulcerans (strain Agy99): mshA (A0PVZ1)
- Mycobacteroides abscessus (strain ATCC 19977 / DSM 44196 / CCUG 20993 / CIP 104536 / JCM 13569 / NCTC 13031 / TMC 1543 / L948) (Mycobacterium abscessus): mshA (B1MHQ0)
- Mycolicibacterium gilvum (strain PYR-GCK) (Mycobacterium gilvum (strain PYR-GCK)): mshA (A4T324)
- Mycolicibacterium paratuberculosis (strain ATCC BAA-968 / K-10) (Mycobacterium paratuberculosis): mshA (Q73SU4)
- Mycolicibacterium smegmatis (strain ATCC 700084 / mc(2)155) (Mycobacterium smegmatis): mshA (A0QQZ8)
- Mycolicibacterium vanbaalenii (strain DSM 7251 / JCM 13017 / BCRC 16820 / KCTC 9966 / NRRL B-24157 / PYR-1) (Mycobacterium vanbaalenii): mshA (A1T3B5)
- Nakamurella multipartita (strain ATCC 700099 / DSM 44233 / CIP 104796 / JCM 9543 / NBRC 105858 / Y-104) (Microsphaera multipartita): mshA (C8XA09)
- Nocardia farcinica (strain IFM 10152): mshA (Q5YP47)
- Nocardioides sp. (strain ATCC BAA-499 / JS614): mshA (A1SP12)
- Nocardiopsis dassonvillei (strain ATCC 23218 / DSM 43111 / CIP 107115 / JCM 7437 / KCTC 9190 / NBRC 14626 / NCTC 10488 / NRRL B-5397 / IMRU 509) (Actinomadura dassonvillei): mshA (D7AW65)
- Paenarthrobacter aurescens (strain TC1): mshA (A1R8N8)
- Parafrankia sp. (strain EAN1pec): mshA (A8LDJ8)
- Pseudarthrobacter chlorophenolicus (strain ATCC 700700 / DSM 12829 / CIP 107037 / JCM 12360 / KCTC 9906 / NCIMB 13794 / A6) (Arthrobacter chlorophenolicus): mshA (B8HCF8)
- Rhodococcus erythropolis (strain PR4 / NBRC 100887): mshA (C0ZUT0)
- Rhodococcus jostii (strain RHA1): mshA (Q0SF06)
- Rhodococcus opacus (strain B4): mshA (C1AZ64)
- Saccharomonospora viridis (strain ATCC 15386 / DSM 43017 / JCM 3036 / CCUG 5913 / NBRC 12207 / NCIMB 9602 / P101) (Thermoactinomyces viridis): mshA (C7MSY6)
- Saccharopolyspora erythraea (strain ATCC 11635 / DSM 40517 / JCM 4748 / NBRC 13426 / NCIMB 8594 / NRRL 2338): mshA (A4FQ08)
- Salinispora arenicola (strain CNS-205): mshA (A8LZG1)
- Salinispora tropica (strain ATCC BAA-916 / DSM 44818 / JCM 13857 / NBRC 105044 / CNB-440): mshA (A4X1R6)
- Sanguibacter keddieii (strain ATCC 51767 / DSM 10542 / NCFB 3025 / ST-74): mshA (D1BD84)
- Segniliparus rotundus (strain ATCC BAA-972 / CDC 1076 / CIP 108378 / DSM 44985 / JCM 13578): mshA (D6Z995)
- Stackebrandtia nassauensis (strain DSM 44728 / CIP 108903 / NRRL B-16338 / NBRC 102104 / LLR-40K-21): mshA (D3Q051)
- Streptomyces avermitilis (strain ATCC 31267 / DSM 46492 / JCM 5070 / NBRC 14893 / NCIMB 12804 / NRRL 8165 / MA-4680): mshA (Q82G92)
- Streptomyces bingchenggensis (strain BCW-1): mshA (D7C367)
- Streptomyces coelicolor (strain ATCC BAA-471 / A3(2) / M145): mshA (Q9FCG5)
- Streptomyces griseus subsp. griseus (strain JCM 4626 / CBS 651.72 / NBRC 13350 / KCC S-0626 / ISP 5235): mshA (B1VS68)
- Streptomyces scabiei (strain 87.22): mshA (C9ZH13)
- Streptosporangium roseum (strain ATCC 12428 / DSM 43021 / JCM 3005 / KCTC 9067 / NCIMB 10171 / NRRL 2505 / NI 9100): mshA (D2B9F4)
- Thermobifida fusca (strain YX): mshA (Q47KS6)
- Thermobispora bispora (strain ATCC 19993 / DSM 43833 / CBS 139.67 / JCM 10125 / KCTC 9307 / NBRC 14880 / R51): mshA (D6Y4U7)
- Thermomonospora curvata (strain ATCC 19995 / DSM 43183 / JCM 3096 / KCTC 9072 / NBRC 15933 / NCIMB 10081 / Henssen B9): mshA (D1A4Q3)
- Tsukamurella paurometabola (strain ATCC 8368 / DSM 20162 / CCUG 35730 / CIP 100753 / JCM 10117 / KCTC 9821 / NBRC 16120 / NCIMB 702349 / NCTC 13040) (Corynebacterium paurometabolum): mshA (D5USX8)
- Xylanimonas cellulosilytica (strain DSM 15894 / JCM 12276 / CECT 5975 / KCTC 9989 / LMG 20990 / NBRC 107835 / XIL07): mshA (D1BZ82)

This is EC 2.4.1.250, D-inositol-3-phosphate glycosyltransferase.
Other names: mycothiol glycosyltransferase; N-acetylglucosamine-inositol-phosphate N-acetylglucosaminyltransferase
Class: Transferases (EC 2.-.-.-) > Glycosyltransferases (EC 2.4.-.-) > Hexosyltransferases (EC 2.4.1.-)
Comments:
- The enzyme, which belongs to the GT-B fold superfamily, catalyzes the first dedicated reaction in the biosynthesis of mycothiol.
- The substrate was initially believed to be inositol, but eventually shown to be D-myo-inositol 3-phosphate.
- A substantial conformational change occurs upon UDP binding, which generates the binding site for D-myo-inositol 3-phosphate.
- Formerly EC 2.4.1.n3.
